One subsystem of Imam2013 - Metabolic network in Rhodobacter sphaeroides (iRsp1140) (BioModels MODEL1304240000), a genome-scale metabolic model of Cereibacter sphaeroides: 9 reactions and 8 genes.

reaction | equation | compartment | EC | gene rule | PMID
N6-(L-1,3-Dicarboxypropyl)-L-lysine:NAD+ oxidoreductase | N6-(L-1,3-Dicarboxypropyl)-L-lysine + NAD + H2O <=> L-Lysine + 2-Oxoglutarate + NADH + H | cytosol | - | RSP_1086 | -
5-Aminopentanoate:2-oxoglutarate aminotransferase | 5-Aminopentanoate + 2-Oxoglutarate <=> 5-Oxopentanoate + L-Glutamate | cytosol | - | RSP_2176 | -
N6-(L-1,3-Dicarboxypropyl)-L-lysine:NAD+ oxidoreductase | N6-(L-1,3-Dicarboxypropyl)-L-lysine + NAD + H2O <=> L-Glutamate + L-2-Aminoadipate 6-semialdehyde + NADH + H | cytosol | - | ? | -
L-2-aminoadipate:2-oxoglutarate aminotransferase | L-2-Aminoadipate + 2-Oxoglutarate <=> 2-Oxoadipate + L-Glutamate | cytosol | - | RSP_1922 | -
L-2-Aminoadipate-6-semialdehyde:NAD+ 6-oxidoreductase | L-2-Aminoadipate 6-semialdehyde + NAD + H2O <=> L-2-Aminoadipate + NADH + 2 H | cytosol | - | RSP_1292 | -
glutarate-semialdehyde:NAD+ oxidoreductase | 5-Oxopentanoate + NAD + H2O <=> Glutarate + NADH + 2 H | cytosol | - | RSP_1012 | -
Glutarate:CoA ligase (ADP-forming) | ATP + Glutarate + CoA => ADP + Orthophosphate + Glutaryl-CoA | cytosol | - | RSP_1463 | -
L-lysine 2,3-aminomutase | L-Lysine <=> (3S)-3,6-Diaminohexanoate | cytosol | - | RSP_3227 | -
lysine racemase | L-Lysine <=> D-Lysine | cytosol | - | ? | -

Subsystem: Lysine degradation